MNXR100266: Glycogen phosphorylase (amyls -> glc-D)

Reaction: Glycogen, structure 3 (glycogenin-7[1,4-Glc]) (MNXM11715) + 7 H2O (WATER) = 7 D-glucose (MNXM1364061) + Tyr-194 of apo-glycogenin
Not balanced or not checked.
Compounds:
- Glycogen, structure 3 (glycogenin-7[1,4-Glc]) (MNXM11715; biggM:glygn3)
- H2O (WATER; mnx:WATER), H2O, charge 0, SMILES [H]O[H]
- D-glucose (MNXM1364061; chebi:4167), C6H12O6, charge 0, SMILES OC[C@H]1OC(O)[C@H](O)[C@@H](O)[C@@H]1O
- Tyr-194 of apo-glycogenin (named as in the source reaction)

The same reaction in each source database:
- BiGG GLPASE2 (Glycogen phosphorylase (amyls -> glc-D)): 7 D-Glucose + Tyr-194 of apo-glycogenin protein (primer for glycogen synthesis) = 7 H2O H2O + Glycogen, structure 3 (glycogenin-7[1,4-Glc])
